Biosynthetic pathway to tetromadurin (SF2487/A80577), a polyether tetronate antibiotic
The biosynthetic pathway to tetromadurin (SF2487/A80577), a polyether tetronate antibiotic. Rory F. Little, et al. PLoS One. 2020;15(9):e0239054. PMC7489565, F4

(I) The seven PKS enzymes (MadAI-MadAVIII) and predicted linear tetromadurin intermediates of the mad gene cluster. ATa domains contain the amino acid motifs associated with malonyl-CoA (acetate unit) incorporation. ATp domains contain the amino acid motifs associated with (2S)-methylmalonyl-CoA (propionate unit) incorporation. The ATm domain is predicted to recognise (2R)-methoxymalonyl-ACP. ERD domains are predicted to create a D-configured α-methyl group. B1 KRs are predicted to create D-configured α-methyl and β-hydroxyl groups. The KS domain in MadAI is a KSQ domain. The red crosses indicate domains that are predicted to be inactive on the basis of their amino acid sequence. (II) The key biosynthetic precursor 1,3-bisphosphoglycerate, involved in both tetronate formation and (2R)-methoxymalonyl-ACP biosynthesis. (III) Formation of glyceryl-ACP by the FkbH-like enzyme Mad14 and the ACP Mad12. (IV) Oxidation of glyceryl-ACP by the dehydrogenase Mad11 to form 2-hydroxy-3-oxopropionyl-ACP. (V) Oxidation of 2-hydroxy-3-oxopropionyl-ACP by the dehydrogenase Mad13 to form hydroxymalonyl-ACP. (VI) Methylation of hydroxymalonyl-ACP by the O-methyltransferase Mad15 to form (2R)-methoxymalonyl-ACP. (VII) The (2R)-methoxylmalonyl-ACP is incorporated by the MadAVI_AT_13. (VIII) Synthesis of a second pool of glyceryl-ACP by FkbH-like Mad7 and ACP Mad8. (IX) Glyceryl-ACP is a substrate of the FabH-like protein Mad16 that catalyses tetronate formation and concomitant chain release from the PKS. Bonds/atoms have been coloured red to highlight the chemical change.
